MNXR200441: reaction in the MetaNetX namespace

Reaction: CMP (MNXM1103302) + N-acetyl-alpha-neuraminosyl-(2->3)-beta-D-galactosyl-(1->4)-D-glucose (MNXM1135181) + H(+) (MNXM1) = CMP-N-acetyl-beta-neuraminate (MNXM1103953) + lactose (MNXM1104432)
Mass and charge balanced.
Compounds:
- CMP (MNXM1103302; chebi:60377), C9H12N3O8P, charge -2, SMILES NC1=NC(=O)N([C@@H]2O[C@H](COP(=O)([O-])[O-])[C@@H](O)[C@H]2O)C=C1
- N-acetyl-alpha-neuraminosyl-(2->3)-beta-D-galactosyl-(1->4)-D-glucose (MNXM1135181; chebi:156068), C23H38NO19, charge -1, SMILES CC(=O)N[C@H]1[C@H]([C@H](O)[C@H](O)CO)O[C@@](O[C@H]2[C@@H](O)[C@@H](CO)O[C@@H](O[C@H]3[C@H](O)[C@@H](O)C(O)O[C@@H]3CO)[C@@H]2O)(C(=O)[O-])C[C@@H]1O
- H(+) (MNXM1; mnx:PROTON), H, charge 1, SMILES [H+]
- CMP-N-acetyl-beta-neuraminate (MNXM1103953; chebi:57812), C20H29N4O16P, charge -2, SMILES CC(=O)N[C@H]1[C@H]([C@H](O)[C@H](O)CO)O[C@](OP(=O)([O-])OC[C@H]2O[C@@H](N3C=CC(N)=NC3=O)[C@H](O)[C@@H]2O)(C(=O)[O-])C[C@@H]1O
- lactose (MNXM1104432; chebi:17716), C12H22O11, charge 0, SMILES OC[C@H]1O[C@@H](O[C@H]2[C@H](O)[C@@H](O)C(O)O[C@@H]2CO)[C@H](O)[C@@H](O)[C@H]1O
EC numbers: 2.4.1

The same reaction in each source database:
- MetaCyc RXN-23977: CMP-N-acetyl-beta-neuraminate + lactose => 3'-sialyllactose + CMP + H+
